SynGO synapse annotation of Dpysl2
GO-CAM causal activity model. Organism: Rattus norvegicus.
Rationale: CRMP2 was shown to interact with CaV2.2. Overexpression of CRMP2 increases in surface levels of CaV2.2 and is associated with an increase in CaV2.2-mediated Ca2+ currents.. Experimental description: Methods "Isolation and Culture of Hippocampal Neurons-Rat hippocampal neuron cultures were prepared from hippocampi dissected from PN1 rats as described (30)." Supplementary Methods "Cloning CRMPs and CaVx channel fragments into pGEX-Glu vectors. Using Vector NTI (v. 11; Invitrogen) software, primers were designed to amplify regions corresponding to intracellular loops of rat CaV2.2 cDNA from P3 rat brain cDNA."

Annotated activities:
1. activity of Dpysl2 [cell-based assay, confocal microscopy, direct assay, immunodetection assay, over expression analysis, patch-clamp recording: PMID 19755421]
   part of: transport (occurs in synapse (part of brain)) [PMID 19755421]
2. activity of Dpysl2 [cell-based assay, confocal microscopy, direct assay, immunodetection assay, over expression analysis, patch-clamp recording: PMID 19755421]
   part of: transport (occurs in synapse (part of hippocampal formation)) [PMID 19755421]
3. activity of Dpysl2 [cell-based assay, confocal microscopy, direct assay, immunodetection assay, over expression analysis, patch-clamp recording: PMID 19755421]
   part of: transport (occurs in synapse (part of spinal cord)) [PMID 19755421]
4. activity of Dpysl2 [cell-based assay, confocal microscopy, direct assay, immunodetection assay, over expression analysis, patch-clamp recording: PMID 19755421]
   part of: transport (occurs in synapse) [PMID 19755421]

Gene products: Dpysl2